CAB2 (calcium voltage-gated channel auxiliary subunit beta 2)
Oryctolagus cuniculus, PhosphoSitePlus regulatory sites

Protein type: Channel, calcium
UniProt: P54288

Modified sites with a known effect (2):
- S322 phosphorylation: ERSNTRSsLAEVQSE | domain Guanylate_kin | function: molecular association, regulation | protein binding: AHNAK (induced) | PMID 22497893
- S522 phosphorylation: SGTSRGLsRQETFDS | function: activity, inhibited | PMID 17626895; 20937253
